Enzyme: L-ornithine N5-monooxygenase [NAD(P)H]
EC 1.14.13.196
Class: Oxidoreductases > Acting on paired donors, with incorporation or reduction of molecular oxygen > With NADH or NADPH as one donor, and incorporation of one atom of oxygen into the other donor
Systematic name: L-ornithine,NAD(P)H:oxygen oxidoreductase (N5-hydroxylating)
Also called: SidA (ambiguous)

Reaction:
L-ornithine + NAD(P)H + H+ + O2 = N5-hydroxy-L-ornithine + NAD(P)+ + H2O

Reactions in KEGG:
L-Ornithine + NADPH + H+ + Oxygen <=> N5-Hydroxy-L-ornithine + NADP+ + H2O (R10789)
L-Ornithine + NADH + H+ + Oxygen <=> N5-Hydroxy-L-ornithine + NAD+ + H2O (R10790)

Substrates:
L-ornithine; NADH; NADPH; H+; O2

Products:
N5-hydroxy-L-ornithine; NAD+; NADP+; H2O

Comment:
A flavoprotein (FAD). The enzyme from the pathogenic fungus Aspergillus fumigatus catalyses a step in the biosynthesis of the siderophores triacetylfusarinine and desferriferricrocin, while the enzyme from the bacterium Kutzneria sp. 744 is involved in the biosynthesis of piperazate, a building block of the kutzneride family of antifungal antibiotics. Activity of the fungal enzyme is higher with NADPH, due to the fact that following the reduction of the flavin, NADP+ (but not NAD+) stabilizes the C4a-hydroperoxyflavin intermediate that oxidizes the substrate [3]. cf. EC 1.14.13.195, L-ornithine N5-monooxygenase (NADPH).

Orthologs:
L-ornithine N5-monooxygenase (pvdA, SIDA, K10531)

History:
EC 1.14.13.196 created 2014

References:
Chocklett SW and Sobrado P. Aspergillus fumigatus SidA is a highly specific ornithine hydroxylase with bound  flavin cofactor. Biochemistry 49:6777-83 (2010) PMID:20614882
Franceschini S et al. Structural insight into the mechanism of oxygen activation and substrate selectivity of flavin-dependent N-hydroxylating monooxygenases. Biochemistry 51:7043-5 (2012) PMID:22928747
Romero E et al. Dual role of NADP(H) in the reaction of a flavin dependent N-hydroxylating monooxygenase. Biochim Biophys Acta 1824:850-7 (2012) PMID:22465572
Neumann CS et al. Biosynthesis of piperazic acid via N5-hydroxy-ornithine in Kutzneria spp. 744. Chembiochem 13:972-6 (2012) PMID:22522643
